Curated model of A. baumannii ATCC 19606 (BioModels MODEL2406250008): Aminobenzoate degradation; rn01120 Microbial metabolism in diverse environments
Organism: Acinetobacter baumannii ATCC 19606 = CIP 70.34 = JCM 6841
3 reactions and 3 genes.

1. Anthranilate,NADH:oxygen oxidoreductase (1,2-hydroxylating, deaminating, decarboxylating) (R00823), EC 1.14.12.1
   Anthranilate + Oxygen + NADH + H+ → Catechol + Ammonia + CO2 + NAD+  (cytoplasm)
   Genes: PROKKA_02925 and PROKKA_02926

2. anthranilate,NADPH:oxygen oxidoreductase (1,2-hydroxylating, deaminating, decarboxylating) (R00825), EC 1.14.12.1
   Anthranilate + Oxygen + NADPH + H+ → Catechol + Ammonia + CO2 + NADP+  (cytoplasm)
   Genes: PROKKA_02925 and PROKKA_02926

3. mandelamide hydrolase (R05783), EC 3.5.1.86
   H2O + (R)-Mandelamide ⇌ Ammonia + (R)-Mandelate  (cytoplasm)
   Genes: PROKKA_02867